EC 5.3.1.6: ribose-5-phosphate isomerase (BRENDA) (part 3 of 4)
Reaction: D-ribose 5-phosphate = D-ribulose 5-phosphate

kcat/KM:
- 0.0018 mM-1 s-1 for D-psicose (at pH 8.0 and 75°C); Pseudothermotoga lettingae [Feng 2013]
- 0.3 mM-1 s-1 for L-talose (pH 7.5 and 40°C); Clostridioides difficile [Yeom 2010b]
- 0.3 mM-1 s-1 for L-talose (pH 7.5, 40°C); Clostridioides difficile [Yeom 2010a]
- 0.4 mM-1 s-1 for D-allose (pH 7.5 and 40°C); Clostridioides difficile [Yeom 2010b]
- 0.4 mM-1 s-1 for D-allose (pH 7.5, 40°C); Clostridioides difficile [Yeom 2010a]
- 0.6 mM-1 s-1 for D-ribose (pH 7.5 and 40°C); Clostridioides difficile [Yeom 2010b]
- 0.6 mM-1 s-1 for D-ribose (pH 7.5, 40°C); Clostridioides difficile [Yeom 2010a]
- 1.1 mM-1 s-1 for D-allose (pH 8.0 and 70°C); Thermotoga maritima [Yeom 2010b]
- 1.35 mM-1 s-1 for D-ribose 5-phosphate (mutant H138N, pH 7.5, 22°C); Leishmania donovani [Kaur 2016]
- 11.175 mM-1 s-1 for D-ribose 5-phosphate (wild-type, pH 7.5, 22°C); Leishmania donovani [Kaur 2016]
- 2589 mM-1 s-1 for D-ribulose 5-phosphate (pH 7.5, 65°C, recombinant enzyme); Acetivibrio thermocellus [Yoon 2009]
- 28 mM-1 s-1 for D-psicose (mutant enzyme R132I, pH 7.5, 80°C); Acetivibrio thermocellus [Yeom 2011]
- 3029 mM-1 s-1 for D-ribose 5-phosphate (pH 7.5, 65°C, recombinant enzyme); Acetivibrio thermocellus [Yoon 2009]
- 37 mM-1 s-1 for D-psicose (mutant enzyme R132K, pH 7.5, 80°C); Acetivibrio thermocellus [Yeom 2011]
- 4.24 mM-1 s-1 for D-ribose 5-phosphate (mutant P47A, pH 7.5, 22°C); Leishmania donovani [Kaur 2016]
- 4.7 mM-1 s-1 for D-ribose (pH 8.0 and 70°C); Thermotoga maritima [Yeom 2010b]
- 43 mM-1 s-1 for D-psicose (mutant enzyme R132Q, pH 7.5, 80°C); Acetivibrio thermocellus [Yeom 2011]
- 44 mM-1 s-1 for D-psicose (wild type enzyme, pH 7.5, 80°C); Acetivibrio thermocellus [Yeom 2011]
- 46 mM-1 s-1 for D-psicose (mutant enzyme R132A, pH 7.5, 80°C); Acetivibrio thermocellus [Yeom 2011]
- 500 mM-1 s-1 for D-ribose 5-phosphate (pH 7.5 and 40°C); Clostridioides difficile [Yeom 2010b]
- 500 mM-1 s-1 for D-ribose 5-phosphate (pH 7.5, 40°C); Clostridioides difficile [Yeom 2010a]
- 540 mM-1 s-1 for D-ribose 5-phosphate (pH 8.0 and 70°C); Thermotoga maritima [Yeom 2010b]
- 58 mM-1 s-1 for D-psicose (mutant enzyme R132D, pH 7.5, 80°C); Acetivibrio thermocellus [Yeom 2011]
- 64 mM-1 s-1 for D-psicose (mutant enzyme R132E, pH 7.5, 80°C); Acetivibrio thermocellus [Yeom 2011]
- 7 mM-1 s-1 for L-talose (pH 8.0 and 70°C); Thermotoga maritima [Yeom 2010b]
- 9.51 mM-1 s-1 for D-ribose 5-phosphate (mutant H11N, pH 7.5, 22°C); Leishmania donovani [Kaur 2016]
- 9.82 mM-1 s-1 for D-ribose 5-phosphate (mutant Y46F, pH 7.5, 22°C); Leishmania donovani [Kaur 2016]

Specific activity:
- 0.0005 µmol/min/mg (using D-sorbose as substrate, at 35°C and pH 7.5); Streptococcus pneumoniae [Park 2011]
- 0.0011 µmol/min/mg (using L-fructose as substrate, at 35°C and pH 7.5); Streptococcus pneumoniae [Park 2011]
- 0.0013 µmol/min/mg (using L-tagatose as substrate, at 35°C and pH 7.5); Streptococcus pneumoniae [Park 2011]
- 0.0019 µmol/min/mg (using D-allose as substrate, at 35°C and pH 7.5); Streptococcus pneumoniae [Park 2011]
- 0.0021 µmol/min/mg (using D-psicose as substrate, at 35°C and pH 7.5); Streptococcus pneumoniae [Park 2011]
- 0.0025 µmol/min/mg (using D-ribose as substrate, at 35°C and pH 7.5); Streptococcus pneumoniae [Park 2011]
- 0.0053 µmol/min/mg (using D-gulose as substrate, at 35°C and pH 7.5); Streptococcus pneumoniae [Park 2011]
- 0.0096 µmol/min/mg (using L-lyxose as substrate, at 35°C and pH 7.5); Streptococcus pneumoniae [Park 2011]
- 0.019 µmol/min/mg (using L-talose as substrate, at 35°C and pH 7.5); Streptococcus pneumoniae [Park 2011]
- 0.027 µmol/min/mg (using L-lyxose as substrate, at 35°C and pH 7.5); Streptococcus pneumoniae [Park 2011]
- 0.048 µmol/min/mg (using D-ribulose as substrate, at 35°C and pH 7.5); Streptococcus pneumoniae [Park 2011]
- 0.058 µmol/min/mg (using D-glucose 6-phosphate as substrate, at 35°C and pH 7.5); Streptococcus pneumoniae [Park 2011]
- 0.121 µmol/min/mg (using L-xylulose as substrate, at 35°C and pH 7.5); Streptococcus pneumoniae [Park 2011]
- 0.2 µmol/min/mg (after 9.1fold purification, at pH 8.0 and 75°C); Pseudothermotoga lettingae [Feng 2013]
- 0.21 µmol/min/mg (purified enzyme, using D-tagatose as substrate, at 65°C and pH 7.5); Acetivibrio thermocellus [Yoon 2009]
- 0.259 µmol/min/mg (mutant enzyme H98A, using D-psicose as substrate, pH 7.5, 80°C); Acetivibrio thermocellus [Yeom 2011]
- 0.299 µmol/min/mg (mutant enzyme H133A, using D-psicose as substrate, pH 7.5, 80°C); Acetivibrio thermocellus [Yeom 2011]
- 0.299 µmol/min/mg (mutant enzyme R136A, using D-psicose as substrate, pH 7.5, 80°C); Acetivibrio thermocellus [Yeom 2011]
- 0.388 µmol/min/mg (using D-ribose 5-phosphate as substrate, at 35°C and pH 7.5); Streptococcus pneumoniae [Park 2011]
- 0.53 µmol/min/mg (purified enzyme, using L-allose as substrate, at 65°C and pH 7.5); Acetivibrio thermocellus [Yoon 2009]
- 0.698 µmol/min/mg (mutant enzyme N99A, using D-psicose as substrate, pH 7.5, 80°C); Acetivibrio thermocellus [Yeom 2011]
- 0.917 µmol/min/mg (mutant enzyme T67A, using D-psicose as substrate, pH 7.5, 80°C); Acetivibrio thermocellus [Yeom 2011]
- 1 µmol/min/mg (substrate D-sorbose, pH 7.5, 40°C); Clostridioides difficile [Yeom 2010a]
- 1.256 µmol/min/mg (mutant enzyme H9A, using D-psicose as substrate, pH 7.5, 80°C); Acetivibrio thermocellus [Yeom 2011]
- 1.815 µmol/min/mg (mutant enzyme T135A, using D-psicose as substrate, pH 7.5, 80°C); Acetivibrio thermocellus [Yeom 2011]
- 1.994 µmol/min/mg (wild type enzyme, using D-psicose as substrate, pH 7.5, 80°C); Acetivibrio thermocellus [Yeom 2011]
- 1037 µmol/min/mg (purified enzyme, using D-psicose as substrate, at 65°C and pH 7.5); Acetivibrio thermocellus [Yoon 2009]
- 1037 µmol/min/mg (purified recombinant enzyme, substrate D-psicose); Acetivibrio thermocellus [Yoon 2009]
- 12 µmol/min/mg (purified enzyme, using L-psicose as substrate, at 65°C and pH 7.5); Acetivibrio thermocellus [Yoon 2009]
- 120 µmol/min/mg (substrate D-gulose, pH 7.5, 40°C); Clostridioides difficile [Yeom 2010a]
- 1352 µmol/min/mg (purified enzyme, using D-allose as substrate, at 65°C and pH 7.5); Acetivibrio thermocellus [Yoon 2009]
- 1352 µmol/min/mg (purified recombinant enzyme, substrate D-allose); Acetivibrio thermocellus [Yoon 2009]
- 14 µmol/min/mg (substrate D-ribulose, pH 7.5, 40°C); Clostridioides difficile [Yeom 2010a]
- 15 µmol/min/mg (substrate D-allose, pH 7.5, 40°C); Clostridioides difficile [Yeom 2010a]
- 1700 µmol/min/mg; Pisum sativum [Skrukrud 1991b]
- 187 µmol/min/mg (cell lysate, at 50°C and pH 7.0); Thermotoga maritima [Sun 2012]
- 19680 µmol/min/mg (purified enzyme, using D-ribulose 5-phosphate as substrate, at 65°C and pH 7.5); Acetivibrio thermocellus [Yoon 2009]
- 19680 µmol/min/mg (purified recombinant enzyme, substrate D-ribulose 5-phosphate); Acetivibrio thermocellus [Yoon 2009]
- 2.313 µmol/min/mg (mutant enzyme R132A, using D-psicose as substrate, pH 7.5, 80°C); Acetivibrio thermocellus [Yeom 2011]
- 25690 µmol/min/mg (purified enzyme, using D-ribose 5-phosphate as substrate, at 65°C and pH 7.5); Acetivibrio thermocellus [Yoon 2009]
- 25690 µmol/min/mg (purified recombinant enzyme, substrate D-ribose 5-phosphate); Acetivibrio thermocellus [Yoon 2009]
- 272 µmol/min/mg (purified enzyme, using L-ribose as substrate, at 65°C and pH 7.5); Acetivibrio thermocellus [Yoon 2009]
- 28 µmol/min/mg (substrate L-talose, pH 7.5, 40°C); Clostridioides difficile [Yeom 2010a]
- 290 µmol/min/mg (after purification, at 50°C and pH 7.0); Thermotoga maritima [Sun 2012]
- 3 µmol/min/mg (substrate D-psicose, pH 7.5, 40°C); Clostridioides difficile [Yeom 2010a]
- 356 µmol/min/mg; Cyberlindnera jadinii [Domagk 1973]
- 45 µmol/min/mg (substrate L-talose, pH 7.5, 40°C); Clostridioides difficile [Yeom 2010a]
- 50 µmol/min/mg (purified enzyme, using D-talose as substrate, at 65°C and pH 7.5); Acetivibrio thermocellus [Yoon 2009]
- 52.7 µmol/min/mg; [Bacillus] caldolyticus [Middaugh 1976, MacElroy 1982]
- 53 µmol/min/mg (substrate D-ribose, pH 7.5, 40°C); Clostridioides difficile [Yeom 2010a]
- 5374 µmol/min/mg (purified enzyme, using D-ribulose as substrate, at 65°C and pH 7.5); Acetivibrio thermocellus [Yoon 2009]
- 5374 µmol/min/mg (purified recombinant enzyme, substrate D-ribulose); Acetivibrio thermocellus [Yoon 2009]
- 544 µmol/min/mg; Thiobacillus thioparus [Middaugh 1976, MacElroy 1982]
- 57 µmol/min/mg (substrate L-xylulose, pH 7.5, 40°C); Clostridioides difficile [Yeom 2010a]
- 5800 µmol/min/mg (purified enzyme, using D-ribose as substrate, at 65°C and pH 7.5); Acetivibrio thermocellus [Yoon 2009]
- 5800 µmol/min/mg (purified recombinant enzyme, substrate D-ribose); Acetivibrio thermocellus [Yoon 2009]
- 600 µmol/min/mg (purified enzyme, using L-allose as substrate, at 65°C and pH 7.5); Acetivibrio thermocellus [Yoon 2009]
- 7 µmol/min/mg (substrate L-lyxose, pH 7.5, 40°C); Clostridioides difficile [Yeom 2010a]
- 720 µmol/min/mg (purified enzyme, using L-ribulose as substrate, at 65°C and pH 7.5); Acetivibrio thermocellus [Yoon 2009]
- 7363 µmol/min/mg (purified enzyme, using L-talose as substrate, at 65°C and pH 7.5); Acetivibrio thermocellus [Yoon 2009]
- 7363 µmol/min/mg (purified recombinant enzyme, substrate L-talose); Acetivibrio thermocellus [Yoon 2009]
- 9 µmol/min/mg (substrate L-fructose, pH 7.5, 40°C); Clostridioides difficile [Yeom 2010a]

Function:
- malfunction (deficiency in a cytosolic ribose-5-phosphate isomerase causes chloroplast dysfunction, late flowering and premature cell death in Arabidopsis thaliana); Arabidopsis thaliana [Xiong 2009]
- metabolism (Rpi is involved in D-allose metabolism by converting D-ribose-5-phosphate to D-ribulose-5-phosphate and vice versa in a branch of the pentose phosphate pathway); Acetivibrio thermocellus [Jung 2009]
- metabolism (ribose 5-phosphate isomerase is a key enzyme of the pentose phosphate pathway); Escherichia coli, Mycobacterium tuberculosis [Mariano 2009]
- metabolism (the cytosolic ribose-5-phosphate isomerase catalyzes the reversible interconversion of ribulose-5-phosphate and ribose-5-phosphate in the non-oxidative phase of the oxidative pentose phosphate pathway, which is part of central metabolism); Arabidopsis thaliana [Xiong 2009]
- metabolism (the enzyme plays an essential role in the pentose phosphate pathway and the Calvin cycle of photosynthesis); Acetivibrio thermocellus [Wang 2013]
- metabolism (two evolutionary distinct forms of the enzyme, RpiA and RpiB, with different amino acid sequences and molecular weights exist, that both catalyze the reversible conversion of ribose 5-phosphate to ribulose 5-phosphate. RpiA is found in the bacterial, plant and animal kingdoms, whereas RpiB is less widespread and is found in bacterial sources); Methanocaldococcus jannaschii [Strange 2009]
- physiological function (gene is essential for parasite survival. Mutant promastigotes complemented with an episomal copy of RpiB carrying a mutation that abolishes isomerase activity exhibit no defect in growth, metacyclogenesis or macrophage infection. An impairment in intracellular amastigotes' replication is observed in these mutants, and mice infected withthe mutants have a reduced parasite burden in the liver); Leishmania infantum [Faria 2016]
- physiological function (knockdown or genomic deletion of RPIA results in an increase of ATG4B proteases-mediated processing of autosome marker protein LC3 and in the appearance of LC3-positive autophagosomes in cells. Increased LC3 processing upon knockdown of RPIA can be reversed by treatment with N-acetyl cysteine); Homo sapiens [Heintze 2016]

Localisation:
- chloroplast; Pisum sativum, Spinacia oleracea [Sainis 1986, Skrukrud 1991b, Martin 1996]
- chloroplast (co-localization of enzyme with phosphoribulokinase and Rubisco); Pisum sativum [Anderson 2006]
- cytosol; Arabidopsis thaliana [Xiong 2009]
- mitochondrial membrane; Cyberlindnera jadinii, Rattus norvegicus [Domagk 1973, Wood 1974]
- thylakoid membrane; Synechococcus elongatus PCC 7942 = FACHB-805 [Dani 2005]

Source tissue:
- amastigote; Trypanosoma cruzi [Stern 2007]
- blood (one electrophorectic form); Rattus norvegicus [Wood 1974]
- bloodstream form; Trypanosoma brucei [Cronin 1989]
- brain (two electrophorectic forms); Rattus norvegicus [Wood 1974]
- epimastigote (highest expression); Trypanosoma cruzi [Stern 2007]
- erythrocyte; Homo sapiens [Noltmann 1972]
- heart (two electrophorectic forms); Rattus norvegicus [Wood 1974]
- HeLa cell; Homo sapiens [Heintze 2016]
- kidney (one electrophorectic form); Rattus norvegicus [Wood 1974]
- leaf; Macrotyloma uniflorum, Spinacia oleracea, Pisum sativum [Sudhakar 1997, Jung 2000, Anderson 2006]
- liver; Bos taurus [Kiely 1973]
- liver (one electrophorectic form); Rattus norvegicus [Wood 1974]
- lung (one electrophorectic form); Rattus norvegicus [Wood 1974]
- muscle; Bos taurus [Kiely 1973]
- muscle (skeletal); Bos taurus [Domagk 1984, Domagk 1975a]
- muscle (two electrophorectic forms); Rattus norvegicus [Wood 1974]
- procyclic form; Trypanosoma brucei [Cronin 1989]
- shoot; Pisum sativum [Sainis 1986]
- small intestine (two electrophorectic forms); Rattus norvegicus [Wood 1974]
- spleen; Bos taurus, Sus scrofa [Kiely 1973, Horitsu 1988]
- spleen (two electrophoretic forms); Rattus norvegicus [Wood 1974]
- trypomastigote (metacyclic and in cell-culture); Trypanosoma cruzi [Stern 2007]
- uterus (two electrophorectic forms); Rattus norvegicus [Wood 1974]

Variants:
- construction of T-DNA knockout mutants of the RPI2 gene, which encodes the cytosolic ribose-5-phosphate isomerase. Knockout of the RPI2 gene does not significantly change the total RPI activity in the mutant plants, but knockout of RPI2 interferes with chloroplast structure and decreases chloroplast photosynthetic capacity. Rpi2 mutants accumulate less starch in the leaves and flower significantly later than wild-type when grown under short-day conditions, and rpi2 mutants display premature cell death in the leaves when grown at an above-normal temperature of 26°C, phenotypes, detailed overview; Arabidopsis thaliana [Xiong 2009]
- C65A (the mutant shows no activity for D-psicose); Acetivibrio thermocellus [Yeom 2011]
- C69A (inactive); Trypanosoma cruzi [Stern 2011]
- C69A (no catalytic activity); Trypanosoma cruzi [Stern 2007]
- C69S (complete loss of enzyme activity, altered protein structure); Leishmania donovani [Kaur 2016]
- D45N (complete loss of enzyme activity, altered protein structure); Leishmania donovani [Kaur 2016]
- D87A (turnover number with D-ribose-5-phosphate is 0.0012% of value for the the wild-type enzyme, moderate change in Km-value); Spinacia oleracea [Jung 2000]
- D8A (the mutant shows no activity for D-psicose); Acetivibrio thermocellus [Yeom 2011]
- D90A (turnover number with D-ribose-5-phosphate is 0.38% of value for the the wild-type enzyme, moderate change in Km-value); Spinacia oleracea [Jung 2000]
- E149A (complete loss of enzyme activity, altered protein structure); Leishmania donovani [Kaur 2016]
- E91A (turnover number with D-ribose-5-phosphate is 27.5% of value for the the wild-type enzyme, moderate change in Km-value); Spinacia oleracea [Jung 2000]
- H102A (kinetics severeyl impaired with substrate ribose 5-phosphate, but not affected with substrate ribulose 5-phosphate); Trypanosoma cruzi [Stern 2007]
- H102N (complete loss of enzyme activity, altered protein structure); Leishmania donovani [Kaur 2016]
- H11A (6fold increase in Km value, 8fold increase in kcat value, decrease in stability to freezing and thawing); Trypanosoma cruzi [Stern 2007]
- H11N (10.7% loss of enzyme activity, altered protein structure); Leishmania donovani [Kaur 2016]
- H133A (the mutant shows 15% activity compared to the wild type enzyme); Acetivibrio thermocellus [Yeom 2011]
- H138A (little variations in kinetics compared to wild-type); Trypanosoma cruzi [Stern 2007]
- H138N (82% loss of enzyme activity, altered protein structure); Leishmania donovani [Kaur 2016]
- H98A (the mutant shows 13% activity compared to the wild type enzyme); Acetivibrio thermocellus [Yeom 2011]
- H9A (the mutant shows 63% activity compared to the wild type enzyme); Acetivibrio thermocellus [Yeom 2011]
- K100A (turnover number with D-ribose-5-phosphate is 0.074% of value for the the wild-type enzyme, moderate change in Km-value); Spinacia oleracea [Jung 2000]
- N99A (the mutant shows 35% activity compared to the wild type enzyme); Acetivibrio thermocellus [Yeom 2011]
- P47A (30.7% loss of enzyme activity, altered protein structure); Leishmania donovani [Kaur 2016]
- R132A (the mutant exhibits an increase in D-psicose isomerization activity (116% activity compared to the wild type enzyme)); Acetivibrio thermocellus [Yeom 2011]
- R132D (the mutant shows increased catalytic efficiency toward D-psicose compared to the wild type enzyme); Acetivibrio thermocellus [Yeom 2011]
- R132E (the mutant shows increased catalytic efficiency toward D-psicose compared to the wild type enzyme); Acetivibrio thermocellus [Yeom 2011]
- R132E (the specific activity and catalytic efficiency (kcat/Km) of the R132E mutant for D-psicose are 1.4 and 1.5fold higher than those of the wild type enzyme, respectively); Acetivibrio thermocellus [Yeom 2011]
- R132I (the mutant shows decreased catalytic efficiency toward D-psicose compared to the wild type enzyme); Acetivibrio thermocellus [Yeom 2011]
- R132K (the mutant shows decreased catalytic efficiency toward D-psicose compared to the wild type enzyme); Acetivibrio thermocellus [Yeom 2011]
- R132Q (the mutant shows decreased catalytic efficiency toward D-psicose compared to the wild type enzyme); Acetivibrio thermocellus [Yeom 2011]
- R136A (the mutant shows 15% activity compared to the wild type enzyme); Acetivibrio thermocellus [Yeom 2011]
- R189K (6% of the wild-type activity. Loss of the structural integrity of the protein seems to be responsible for the greatly diminished activity); Saccharomyces cerevisiae [Kondo 2004]
- T135A (the mutant shows 91% activity compared to the wild type enzyme); Acetivibrio thermocellus [Yeom 2011]
- T67A (the mutant shows 46% activity compared to the wild type enzyme); Acetivibrio thermocellus [Yeom 2011]
- Y42A (the mutant shows no activity for D-psicose); Acetivibrio thermocellus [Yeom 2011]
- Y46F (similar kinetic behaviour as wild type, but altered protein structure); Leishmania donovani [Kaur 2016]

Subunits:
- homology modeling of RpiB, substrate binding structure, overview; Acetivibrio thermocellus [Yoon 2009]
- x * 15867, calculated from amino acid sequence; Thermotoga maritima [Sun 2012]
- x * 16000, SDS-PAGE; Thermotoga maritima [Sun 2012]
- x * 23400, isoform RpiB, calculated from amino acid sequence; Streptococcus mutans [Wang 2012]
- x * 24570, isoform RpiA, calculated from amino acid sequence; Streptococcus mutans [Wang 2012]
- x * 25300, SDS-PAGE; Spinacia oleracea [Martin 1996]
- x * 26400, SDS-PAGE; Pisum sativum [Skrukrud 1991b]
- dimer (2 * 17200, SDS-PAGE); Clostridioides difficile [Yeom 2010b]
- dimer (2 * 17217, calculated, 2 * 17200, SD-PAGE); Clostridioides difficile [Yeom 2010a]
- dimer (2 * 17300, calculation from nucleotide sequence); Mycobacterium tuberculosis [Roos 2004]
- dimer (2 * 17400, calculated, 2 * 18000, SDS-PAGE); Trypanosoma cruzi [Stern 2007]
- dimer (2 * 20000-25000, RpiA); Vibrio vulnificus [Kim 2009]
- dimer (2 * 25000, SDS-PAGE); Spinacia oleracea [Jung 2000]
- dimer (2 * 25066, calculation from nucleotide sequence); Spinacia oleracea [Jung 2000]
- dimer (2 * 26000, SDS-PAGE); Spinacia oleracea [Noltmann 1972]
- dimer (2 x 17500, about, recombinant enzyme, RpiB has an active-site interface between the dimer structures); Acetivibrio thermocellus [Jung 2009]
- dimer (the two subunits in the dimer have different conformations, the result of motion of two largely rigid domains with respect to each other in the subunit); Escherichia coli [Zhang 2003]
- homodimer (2 * 16015, calculated from amino acid sequence); Pseudothermotoga lettingae [Feng 2013]
- homodimer (2 * 16800, SDS-PAGE); Pseudothermotoga lettingae [Feng 2013]
- homodimer (2 * 17000, X-ray crystallography); Acetivibrio thermocellus [Jung 2011]
- homodimer (2 * 17000, gel filtration); Acetivibrio thermocellus [Yoon 2009]
- homotetramer (4 * 23724, calculated from amino acid sequence); Streptococcus pneumoniae [Park 2011]
- homotetramer (4 * 24000, SDS-PAGE); Streptococcus pneumoniae [Park 2011]
- tetramer (2 * 16700, SDS-PAGE); Thermotoga maritima [Yeom 2010b]
- tetramer (4 * 25163, calculation from nucleotide sequence); Pyrococcus horikoshii [Ishikawa 2002]
- tetramer (4 * 26000, SDS-PAGE); Cyberlindnera jadinii [Domagk 1973]
- tetramer (4 * 26000, in crystal and in solution, each monomer has a new fold consisting of two alpha/beta domains, SDS-PAGE); Pyrococcus horikoshii [Ishikawa 2002]
- tetramer (4 * 58000, SDS-PAGE); Bos taurus [Domagk 1984]
- tetramer (RpiA crystal structure, overview); Methanocaldococcus jannaschii [Strange 2009]
- tetramer (x-ray crystallography); Trypanosoma cruzi [Stern 2011]
- trimer (1 * 75000, alpha, + 2 * 54000, beta, SDS-PAGE); Cyberlindnera jadinii [Horitsu 1976]

Molecular weight:
- 105000 Da (gel filtration); Cyberlindnera jadinii [Domagk 1973]
- 15735 Da (calculated from sequence); Thermotoga maritima [Xu 2004]
- 15867 Da (x * 15867, calculated from amino acid sequence); Thermotoga maritima [Sun 2012]
- 16000 Da (x * 16000, SDS-PAGE); Thermotoga maritima [Sun 2012]
- 16015 Da (2 * 16015, calculated from amino acid sequence); Pseudothermotoga lettingae [Feng 2013]
- 16800 Da (2 * 16800, SDS-PAGE); Pseudothermotoga lettingae [Feng 2013]
- 17000 Da (2 * 17000, X-ray crystallography); Acetivibrio thermocellus [Jung 2011]
- 17000 Da (2 * 17000, gel filtration); Acetivibrio thermocellus [Yoon 2009]
- 17200 Da (2 * 17217, calculated, 2 * 17200, SD-PAGE); Clostridioides difficile [Yeom 2010a]
- 17217 Da (2 * 17217, calculated, 2 * 17200, SD-PAGE); Clostridioides difficile [Yeom 2010a]
- 17300 Da (2 * 17300, calculation from nucleotide sequence); Mycobacterium tuberculosis [Roos 2004]
- 17400 Da (2 * 17400, calculated, 2 * 18000, SDS-PAGE); Trypanosoma cruzi [Stern 2007]
- 18000 Da (2 * 17400, calculated, 2 * 18000, SDS-PAGE); Trypanosoma cruzi [Stern 2007]
- 183000 Da (gel filtration); Cyberlindnera jadinii [Horitsu 1976]
- 228000 Da (analytical ultracentrifugation); Bos taurus [Domagk 1984]
- 23400 Da (x * 23400, isoform RpiB, calculated from amino acid sequence); Streptococcus mutans [Wang 2012]
- 23724 Da (4 * 23724, calculated from amino acid sequence); Streptococcus pneumoniae [Park 2011]
- 24000 Da (4 * 24000, SDS-PAGE); Streptococcus pneumoniae [Park 2011]
- 24570 Da (x * 24570, isoform RpiA, calculated from amino acid sequence); Streptococcus mutans [Wang 2012]
- 25000 Da (2 * 25000, SDS-PAGE); Spinacia oleracea [Jung 2000]
- 25066 Da (2 * 25066, calculation from nucleotide sequence); Spinacia oleracea [Jung 2000]
- 25163 Da (4 * 25163, calculation from nucleotide sequence); Pyrococcus horikoshii [Ishikawa 2002]
- 25300 Da (x * 25300, SDS-PAGE); Spinacia oleracea [Martin 1996]
- 26000 Da (2 * 26000, SDS-PAGE); Spinacia oleracea [Noltmann 1972]
- 26000 Da (4 * 26000, SDS-PAGE); Cyberlindnera jadinii [Domagk 1973]
- 26000 Da (4 * 26000, in crystal and in solution, each monomer has a new fold consisting of two alpha/beta domains, SDS-PAGE); Pyrococcus horikoshii [Ishikawa 2002]
- 26400 Da (x * 26400, SDS-PAGE); Pisum sativum [Skrukrud 1991b]
- 30000-35000 Da (gel filtration); Mycobacterium tuberculosis [Roos 2004]
- 32000 Da (dynamic light scattering); Mycobacterium tuberculosis [Roos 2004]
- 32000-34000 Da (ribosephosphate isomerase B, gel filtration); Escherichia coli [Essenberg 1975]
- 34000 Da (gel filtration); Acetivibrio thermocellus, Clostridioides difficile [Yoon 2009, Yeom 2010a]
- 34000 Da (non-denaturing PAGE); Mycobacterium tuberculosis [Roos 2004]
- 34400 Da (gel filtration); Clostridioides difficile [Yeom 2010b]
- 35000 Da (about, native PAGE, recombinant enzyme); Acetivibrio thermocellus [Jung 2009]
- 35200 Da (gel filtration); Pseudothermotoga lettingae [Feng 2013]
- 39600 Da (gel filtration); Trypanosoma cruzi [Stern 2007]
- 40000 Da (gel filtration); Thiobacillus thioparus, [Bacillus] caldolyticus [Middaugh 1976, MacElroy 1982]
- 45000 Da (recombinant detagged RpiA, dynamic light scattering and gel filtration); Vibrio vulnificus [Kim 2009]
- 45000 Da (ribosephosphate isomerase A, gel filtration); Escherichia coli [Essenberg 1975]
- 49000 Da (gel filtration); Spinacia oleracea [Jung 2000]
- 50000 Da (dynamic light scattering); Escherichia coli [Rangarajan 2002]
- 53000 Da (high-speed equilibrium centrifugation); Spinacia oleracea [Noltmann 1972]
- 54000 Da; Chromatium sp. [MacElroy 1982]
- 54000 Da (1 * 75000, alpha, + 2 * 54000, beta, SDS-PAGE); Cyberlindnera jadinii [Horitsu 1976]
- 57000 Da; Rhodospirillum rubrum [MacElroy 1982]
- 57000 Da (gel filtration); Rhodospirillum rubrum [Noltmann 1972]
- 58000 Da (4 * 58000, SDS-PAGE); Bos taurus [Domagk 1984]
- 67000 Da (gel filtration); Thermotoga maritima [Yeom 2010b]
- 75000 Da (1 * 75000, alpha, + 2 * 54000, beta, SDS-PAGE); Cyberlindnera jadinii [Horitsu 1976]
- 96000 Da (gel filtration); Streptococcus pneumoniae [Park 2011]
- 98000 Da (gel filtration); Pyrococcus horikoshii [Ishikawa 2002]

References:
[Noltmann 1972] Noltmann, E.A. Aldose-ketose isomerases (1972), The Enzymes, 3rd Ed. (Boyer, P. D. , ed. ), 6, 271-354.
[Kiely 1973] Kiely, M.E.; Stuart, A.L.; Wood, T. Partial purification and kinetic properties of ribose-5-phosphate ketol-isomerase and ribulose-5-phosphate 3-epimerase from various sources (1973), Biochim. Biophys. Acta, 293, 534-541.
[Domagk 1973] Domagk, G.F.; Doering, K.M.; Chilla, R. Purification and properties of ribose-phosphate isomerase from Candida utilis (1973), Eur. J. Biochem., 38, 259-264.
[Wood 1974] Wood, T. The detection and occurence of multiple forms of D-ribose 5-phosphate ketol isomerase (1974), Arch. Biochem. Biophys., 160, 40-46.
[Domagk 1984] Domagk, G.F.; Alexander, W.R.; Doering, K.M. Purification and properties of ribosephosphate isomerase from skeletal muscle (1984), Hoppe-Seyler's Z. Physiol. Chem., 355, 781-786.
[Essenberg 1975] Essenberg, M.K.; Cooper, R.A. Two ribose-5-phosphate isomerases from Escherichia coli K12: partial characterization of the enzymes and consideration of their possible physiological roles (1975), Eur. J. Biochem., 55, 323-332.
[Domagk 1975a] Domagk, G.F.; Alexander, W.R. D-Ribose-5-phosphate isomerase from skeletal muscle (1975), Methods Enzymol., 41A, 424-426.
[Horitsu 1976] Horitsu, H.; Sasaki, I.; Kikuchi, T.; Suzuki, H.; Sumida, M.; Tomoyeda, M. Purification, properties and structure of ribose 5-phosphate ketol isomerase from Candida utilis (1976), Agric. Biol. Chem., 40, 257-264.
[Middaugh 1976] Middaugh, C.R.; MacElroy, R.D. The effect of temperature on ribose-5-phosphate isomerase from mesophile Thiobacillus thioparus, and a thermophile, Bacillus caldolyticus (1976), J. Biochem., 79, 1331-1344.
[MacElroy 1982] MacElroy, R.D.; Middaugh, C.R. Bacterial ribosephosphate isomerase (1982), Methods Enzymol., 89, 571-579.
[Sainis 1986] Sainis, J.K.; Harris, G.C. The association of ribulose-1,5-bisphosphate carboxylase with phosphoriboisomerase and phosphoribulokinase (1986), Biochem. Biophys. Res. Commun., 139, 947-954.
[Cronin 1989] Cronin, C.N.; Nolan, D.P.; Voorheis, H.P. The enzymes of the classical pentose phosphate pathway display differential activities in procyclic and bloodstream forms of Trypanosoma brucei (1989), FEBS Lett., 244, 26-30.
[Skrukrud 1991b] Skrukrud, C.L.; Gordon, I.M.; Dorwin, S.; Yuan, X.H.; Johansson, G.; Anderson, L.E. Purification and characterization of pea chloroplastic phosphoriboseisomerase (1991), Plant Physiol., 97, 730-735.
[Martin 1996] Martin, W.; Henze, K.; Kellermann, J.; Flechner, A.; Scharrenberger, C. Microsequencing and cDNA cloning of the Calvin cycle/OPPP enzyme ribose-5-phosphate isomerase (EC 5.3.1.6) from spinach chloroplasts (1996), Plant Mol. Biol., 30, 795-805.
[Sudhakar 1997] Sudhakar, C.; Ramanjulu, S.; Srenivasuklu Reddy, P.; Veeranjaneyulu, K. Response of some Calvin cycle enzymes subjected to salinity shock in vitro (1997), Indian J. Exp. Biol., 35, 665-667.
[Horitsu 1988] Horitsu, K. Die Isolierung und der Bestandteil des seltenen sauren Proteins im säugetierischen Organ. Teil 3. Die Verfeinerung und die einigen chemischen Eigenschaften der Ribose-5-phosphate-isomerase aus der Schweinemilz (1988), Bull. Tokyo Kasei University, 28, 51-56.
[Jung 2000] Jung, C.H.; Hartman, F.C.; Lu, T.Y.S.; Larimer, F.W. D-Ribose-5-phosphate isomerase from spinach: heterologous overexpression, purification, characterization, and site-directed mutagenesis of the recombinant enzyme (2000), Arch. Biochem. Biophys., 373, 409-417.
[Roos 2004] Roos, A.K.; Andersson, C.E.; Bergfors, T.; Jacobsson, M.; Karlen, A.; Unge, T.; Jones, T.A.; Mowbray, S.L. Mycobacterium tuberculosis ribose-5-phosphate isomerase has a known fold, but a novel active site (2004), J. Mol. Biol., 335, 799-809.
[Rangarajan 2002] Rangarajan, E.S.; Sivaraman, J.; Matte, A.; Cygler, M. Crystal structure of D-ribose-5-phosphate isomerase (RpiA) from Escherichia coli (2002), Proteins, 48, 737-740.
[Ishikawa 2002] Ishikawa, K.; Matsui, I.; Payan, F.; Cambillau, C.; Ishida, H.; Kawarabayasi, Y.; Kikuchi, H.; Roussel, A. A hyperthermostable D-ribose-5-phosphate isomerase from Pyrococcus horikoshii characterization and three-dimensional structure (2002), Structure, 10, 877-886.
[Zhang 2003] Zhang, R.; Andersson, C.E.; Savchenko, A.; Skarina, T.; Evdokimova, E.; Beasley, S.; Arrowsmith, C.H.; Edwards, A.M.; Joachimiak, A.; Mowbray, S.L. Structure of Escherichia coli ribose-5-phosphate isomerase: a ubiquitous enzyme of the pentose phosphate pathway and the Calvin cycle (2003), Structure, 11, 31-42.
[Kondo 2004] Kondo, H.; Nakamura, Y.; Dong, Y.X.; Nikawa, J.; Sueda, S. Pyridoxine biosynthesis in yeast: participation of ribose 5-phosphate ketol-isomerase (2004), Biochem. J., 379, 65-70.
[Dani 2005] Dani, D.N.; Sainis, J.K. Isolation and characterization of a thylakoid membrane module showing partial light and dark reactions (2005), Biochim. Biophys. Acta, 1669, 43-52.
[Anderson 2006] Anderson, L.E.; Chrostowski, J.; Carol, A.A. Enzyme co-localization with transketolase, xylulose-5-P 3-epimerase and phosphoriboisomerase in pea leaf chloroplasts (2006), Plant Sci., 171, 686-698.
[Stern 2007] Stern, A.L.; Burgos, E.; Salmon, L.; Cazzulo, J.J. Ribose 5-phosphate isomerase type B from Trypanosoma cruzi: kinetic properties and site-directed mutagenesis reveal information about the reaction mechanism (2007), Biochem. J., 401, 279-285.
[Yoon 2009] Yoon, R.Y.; Yeom, S.J.; Kim, H.J.; Oh, D.K. Novel substrates of a ribose-5-phosphate isomerase from Clostridium thermocellum (2009), J. Biotechnol., 139, 26-32.
[Jung 2009] Jung, J.; Yeom, S.J.; Kim, J.; Kim, J.K.; Natarajan, S.; Ahn, Y.J.; Lim, S.B.; Oh, D.K.; Kang, L.W. Overexpression, crystallization and preliminary X-ray crystallographic analysis of D-ribose-5-phosphate isomerase from Clostridium thermocellum (2009), Acta Crystallogr. Sect. F, 65, 1141-1144.
[Strange 2009] Strange, R.W.; Antonyuk, S.V.; Ellis, M.J.; Bessho, Y.; Kuramitsu, S.; Yokoyama, S.; Hasnain, S.S. The structure of an archaeal ribose-5-phosphate isomerase from Methanocaldococcus jannaschii (MJ1603) (2009), Acta Crystallogr. Sect. F, 65, 1214-1217.
[Mariano 2009] Mariano, S.; Roos, A.K.; Mowbray, S.L.; Salmon, L. Competitive inhibitors of type B ribose 5-phosphate isomerases: design, synthesis and kinetic evaluation of new D-allose and D-allulose 6-phosphate derivatives (2009), Carbohydr. Res., 344, 869-880.
[Kim 2009] Kim, T.G.; Kwon, T.H.; Min, K.; Dong, M.S.; Park, Y.I.; Ban, C. Crystal structures of substrate and inhibitor complexes of ribose 5-phosphate isomerase A from Vibrio vulnificus YJ016 (2009), Mol. Cells, 27, 99-103.
[Xiong 2009] Xiong, Y.; DeFraia, C.; Williams, D.; Zhang, X.; Mou, Z. Deficiency in a cytosolic ribose-5-phosphate isomerase causes chloroplast dysfunction, late flowering and premature cell death in Arabidopsis (2009), Physiol. Plant., 137, 249-263.
[Yeom 2011] Yeom, S.J.; Seo, E.S.; Kim, Y.S.; Oh, D.K. Increased D-allose production by the R132E mutant of ribose-5-phosphate isomerase from Clostridium thermocellum (2011), Appl. Microbiol. Biotechnol., 89, 1859-1866.
[Jung 2011] Jung, J.; Kim, J.K.; Yeom, S.J.; Ahn, Y.J.; Oh, D.K.; Kang, L.W. Crystal structure of Clostridium thermocellum ribose-5-phosphate isomerase B reveals properties critical for fast enzyme kinetics (2011), Appl. Microbiol. Biotechnol., 90, 517-527.
[Stern 2011] Stern, A.L.; Naworyta, A.; Cazzulo, J.J.; Mowbray, S.L. Structures of type B ribose 5-phosphate isomerase from Trypanosoma cruzi shed light on the determinants of sugar specificity in the structural family (2011), FEBS J., 278, 793-808.
[Park 2011] Park, C.; Yeom, S.; Lim, Y.; Kim, Y.; Oh, D. Substrate specificity of a recombinant ribose-5-phosphate isomerase from Streptococcus pneumoniae and its application in the production of l-lyxose and l-tagatose (2011), World J. Microbiol. Biotechnol., 27, 743-750.
[Wang 2012] Wang, C.; Fan, X.; Cao, X.; Liu, X.; Li, L.; Su, X. Preliminary crystallographic analysis of two hypothetical ribose-5-phosphate isomerases from Streptococcus mutans (2012), Acta Crystallogr. Sect. F, 68, 565-568.
[Yeom 2010a] Yeom, S.; Kim, B.; Park, C.; Oh, D. Substrate specificity of ribose-5-phosphate isomerases from Clostridium difficile and Thermotoga maritima (2010), Biotechnol. Lett., 32, 829-835.
[Feng 2013] Feng, Z.; Mu, W.; Jiang, B. Characterization of ribose-5-phosphate isomerase converting D-psicose to D-allose from Thermotoga lettingae TMO (2013), Biotechnol. Lett., 35, 719-724.
[Wang 2013] Wang, J.; Yang, W. Concerted proton transfer mechanism of Clostridium thermocellum ribose-5-phosphate isomerase (2013), J. Phys. Chem. B, 117, 9354-9361.
[Sun 2012] Sun, F.; Zhang, X.Z.; Myung, S.; Zhang, Y.H. Thermophilic Thermotoga maritima ribose-5-phosphate isomerase RpiB: optimized heat treatment purification and basic characterization (2012), Protein Expr. Purif., 82, 302-307.
[Yeom 2010b] Yeom, S.; Kim, B.; Park, C.; Oh, D. Substrate specificity of ribose-5-phosphate isomerases from Clostridium difficile and Thermotoga maritima (2010), Biotechnol. Lett., 32, 829-835 .
[Heintze 2016] Heintze, J.; Costa, J.R.; Weber, M.; Ketteler, R. Ribose 5-phosphate isomerase inhibits LC3 processing and basal autophagy (2016), Cell. Signal., 28, 1380-1388 .
[Kaur 2016] Kaur, P.; Tripathi, N.; Desale, J.; Neelagiri, S.; Yadav, S.; Bharatam, P.; Singh, S. Mutational and structural analysis of conserved residues in ribose-5-phosphate isomerase B from Leishmania donovani Role in substrate recognition and conformational stability (2016), PLoS ONE, 11, e0150764 .
[Xu 2004] Xu, Q.; Schwarzenbacher, R.; McMullan, D.; Von Delft, F.; Brinen, L.; Canaves, J.; Dai, X.; Deacon, A.; Elsliger, M.; Eshagi, S.; Floyd, R.; Godzik, A.; Grittini, C.; Grzechnik, S.; Jaroszewski, L.; Karlak, C.; Klock, H.; Koesema, E.; Kovarik, J.; Kreusch, A.; Kuhn, P.; Lesley, S.A.; Levin, I.; McPhillips, T.M.; Miller, M.D.; Morse, A.; Moy, K.; Ouyang, J.; Page, R.; Quijano, K.; Robb, A.; Spraggon, G.; Stevens, R.C.; van den Bedem, H.; Velasquez, J.; Vincent, J.; Wang, X.; West, B.; Wolf, G.; Hodgson, K.O.; Wooley, J.; Wilson, I.A. Crystal structure of a ribose-5-phosphate isomerase RpiB (TM1080) from Thermotoga maritima at 1.90 A resolution (2004), Proteins, 56, 171-175 .
[Faria 2016] Faria, J.; Loureiro, I.; Santarem, N.; Cecilio, P.; Macedo-Ribeiro, S.; Tavares, J.; Cordeiro-da-Silva, A. Disclosing the essentiality of ribose-5-phosphate isomerase B in trypanosomatids (2016), Sci. Rep., 6, 26937 .